Estradiol
Gasterosteus aculeatus, Comparative Toxicogenomics Database, MeSH D004958

Estradiol results in increased activity of protein:
- ESR1 (PMID 22000336)

Estradiol results in increased expression of mRNA:
- ESR1 (PMID 26032098)

Interactions in context:
- Estradiol inhibits the reaction [Methyltestosterone results in increased expression of SPG1 mRNA] (PMID 25171099)
